EC 2.3.1.37: 5-aminolevulinate synthase (BRENDA) (part 1 of 6)
Reaction: succinyl-CoA + glycine = 5-aminolevulinate + CoA + CO2
Class: Transferases > Acyltransferases > Transferring groups other than aminoacyl groups
Synonyms: 5-aminolevulinate synthase, 5-aminolevulinate synthetase, 5-aminolevulinic acid synthetase, ALA, ALA synthase, ALA synthetase, ALA-S, ALAS, ALAS2, alpha-aminolevulinic acid synthase, aminolevulinate synthase, aminolevulinate synthase 2, aminolevulinate synthetase, aminolevulinic acid synthase, aminolevulinic acid synthetase, aminolevulinic synthetase, delta-ALAS, delta-aminolevulinate synthase, delta-aminolevulinate synthetase, delta-aminolevulinic acid synthase, delta-aminolevulinic acid synthetase, delta-aminolevulinic synthetase, erythroid 5-aminolevulinate synthase, erythroid-specific 5-aminolevulinate synthase, hemA, mALAS-2, sigma-aminolevulinate synthase, synthase, aminolevulinate, synthetase, aminolevulinate
BRENDA pathways: heme metabolism
KEGG pathways: Biosynthesis of secondary metabolites; Glycine, serine and threonine metabolism; Porphyrin metabolism
MetaCyc pathways: 2-amino-3-hydroxycyclopent-2-enone biosynthesis; tetrapyrrole biosynthesis II (from glycine)

Protein in Mus musculus: erythroid-specific isoform; gene ALAS-2 [Ferreira 1993]; erythroid-specific isoform; gene ALAS-2; hypoxia-inducible [Hofer 2003]; inducible in erythroleukemia cells [Lake-Bullock 1993]; gene ALAS-E; erythroid-specific isoform [Ferreira 1995a]; studied in [Ferreira 1995b, Gong 1996, Zhang 2002, Cheltsov 2003, Hunter 2007, Buzaleh 2009, Okano 2010, Lendrihas 2010a, Lendrihas 2009, Turbeville 2011]; gene hemA [Tan 1996]; 2 isoforms ALAS-1 and ALAS-2, a houskeeping form and an erythroid-specific form [Dailey 1997]; erythroid-specific isoform [Tan 1998a, Gong 1998, Tan 1998b, Hunter 1999]; erythroid specific isoform [Zhang 2005]; Albino male CF1 [Rodriguez 2005]; Alas2 (P08680) [Stojanovski 2014a, Stojanovski 2015a, Stojanovski 2014b, Stojanovski 2015b, Stojanovski 2016a, Stojanovski 2016b, Na 2018a, Na 2018b, Stojanovski 2019]; Alas2 (P08680) (gene alas2) [Fratz 2014]
Reaction and mechanism in Mus musculus: succinyl-CoA + glycine = 5-aminolevulinate + CoA + CO2 (covalent binding of pyridoxal 5'-phosphate and glycine to active site Lys131 is required for optimal activity) [Ferreira 1995a]; succinyl-CoA + glycine = 5-aminolevulinate + CoA + CO2 (Tyr121, Asp279, Arg439, and Lys313 are involved in substrate and cofactor binding, mechanism, subunit localisation) [Ferreira 1995a, Gong 1996, Tan 1996, Tan 1998a, Gong 1998, Tan 1998b]; succinyl-CoA + glycine = 5-aminolevulinate + CoA + CO2 (mechanism) [Ferreira 1995b, Hunter 1999]; succinyl-CoA + glycine = 5-aminolevulinate + CoA + CO2 (cysteine in heme-regulatory motif) [Ferreira 1995b]; succinyl-CoA + glycine = 5-aminolevulinate + CoA + CO2 (pyridoxal 5'-phosphate binding site, sequence and function of glycine-rich motif) [Ferreira 1995b, Gong 1996]; succinyl-CoA + glycine = 5-aminolevulinate + CoA + CO2 (the active site is located at the subunit interface and contains catalytically essential residues from the two subunits) [Tan 1996]; succinyl-CoA + glycine = 5-aminolevulinate + CoA + CO2 (Lys313 acts as a general base during formation of the quinonoid reaction intermediates) [Hunter 1999]; succinyl-CoA + glycine = 5-aminolevulinate + CoA + CO2 (three-step kinetic process, ordered kinetic mechanism, reaction mechanism) [Zhang 2002]; succinyl-CoA + glycine = 5-aminolevulinate + CoA + CO2 (5-aminolevulinate synthase operates under the stereoelectronic control predicted by Dunathans hypothesis) [Hunter 2007]; succinyl-CoA + glycine = 5-aminolevulinate + CoA + CO2 (proposed chemical mechanism of enzyme ALAS2. via (I) internal aldimine complex, (II) glycine-external aldimine, (III) quinonoid intermediate I, (IV) glycinesuccinyl-CoA condensation intermediate, (V) 2-amino-3-ketoadipate intermediate, (VI) enol intermediate, (VII) quinonoid intermediate II, and (VIII) 5-aminolevulinate-external aldimine) [Stojanovski 2015a]; succinyl-CoA + glycine = 5-aminolevulinate + CoA + CO2 (the rate of 5-aminolevulinate release is controlled by a hysteretic kinetic mechanism initiated by conformational changes of the enzyme. The active site residue Thr148 modulates the enzyme's strict amino acid substrate specificity. Catalytic mechanism, overview) [Stojanovski 2014b]; succinyl-CoA + glycine = 5-aminolevulinate + CoA + CO2 (proposed chemical mechanism of enzyme ALAS2 via (I) internal aldimine complex, (II) glycine-external aldimine, (III) quinonoid intermediate I, (IV) glycine-succinyl-CoA condensation intermediate, (V) 2-amino-3-ketoadipate intermediate, (VI) enol intermediate, (VII) quinonoid intermediate II, and (VIII) 5-aminolevulinate-external aldimine) [Stojanovski 2015b]
Natural substrates and products in Mus musculus: succinyl-CoA + glycine -> 5-aminolevulinate + CoA + CO2 (first step in heme biosynthesis pathway) [Ferreira 1993, Hunter 1999, Zhang 2002]; succinyl-CoA + glycine -> 5-aminolevulinate + CoA + CO2 (rate-limiting enzyme of heme biosynthesis) [Hofer 2003, Lake-Bullock 1993, Tan 1996, Hunter 1999, Zhang 2002]; succinyl-CoA + glycine -> 5-aminolevulinate + CoA + CO2 (cellular iron status plays a regulatory role) [Lake-Bullock 1993]; succinyl-CoA + glycine -> 5-aminolevulinate + CoA + CO2 (regulatory mechanisms in hepatic and erythroid cells) [Ferreira 1995b]; succinyl-CoA + glycine -> 5-aminolevulinate + CoA + CO2 (key enzyme in tetrapyrrole biosynthesis) [Dailey 1997]; succinyl-CoA + glycine -> 5-aminolevulinate + CoA + CO2 [Stojanovski 2014a, Fratz 2014, Stojanovski 2016a, Na 2018a, Na 2018b, Stojanovski 2019]; succinyl-CoA + glycine <=> 5-aminolevulinate + CoA + CO2 [Stojanovski 2015a, Stojanovski 2014b, Stojanovski 2015b, Stojanovski 2016b]
Substrates and products in Mus musculus: succinyl-CoA + glycine -> 5-aminolevulinate + CoA + CO2 [Ferreira 1993, Hofer 2003, Lake-Bullock 1993, Ferreira 1995a, Ferreira 1995b, Gong 1996, Tan 1996, Dailey 1997, Tan 1998a, Gong 1998, Tan 1998b, Hunter 1999, Zhang 2002, Zhang 2005, Lendrihas 2010a, Lendrihas 2009, Turbeville 2011]; succinyl-CoA + glycine -> 5-aminolevulinate + CoA + CO2 (5-aminolevulinate synthase operates under the stereoelectronic control predicted by Dunathans hypothesis) [Hunter 2007]; 2-hydroxybutanoyl-CoA + glycine -> ? + CoA + CO2 [Lendrihas 2009]; butanoyl-CoA + glycine -> ? + CoA + CO2 [Lendrihas 2009]; glutaryl-CoA + glycine -> ? + CoA + CO2 [Lendrihas 2009]; octanoyl-CoA + glycine -> ? + CoA + CO2 [Lendrihas 2009]; succinyl-CoA + glycine <=> 5-aminolevulinate + CoA + CO2 (it is the CoA, rather than the succinyl moiety, that facilitates binding of succinyl-CoA to wild-type ALAS) [Stojanovski 2015a]; analysis of unstable enzyme-catalyzed reaction intermediates and conformational changes using physiological and non-physiological substrates and promiscuous T148A enzyme variant, overview. Formation of the quinonoid intermediate upon reacting glycine with the enzyme. Significantly, in the absence of the succinyl-CoA substrate, the external aldimine predominates over the glycine quinonoid intermediate. When instead of glycine, L-serine is reacted with the enzyme, a lag phase is observed in the progress curve for the L-serine external aldimine formation, indicating a hysteretic behavior in enzyme ALAS. Hysteresis is not detected in the T148A-catalyzed L-serine external aldimine formation. The rate of 5-aminolevulinate release is also controlled by a hysteretic kinetic mechanism. The active site residue Thr148 modulates the enzyme's strict amino acid substrate specificity, positioning of the glycine external aldimine in the active site, overview [Stojanovski 2014b]; succinyl-CoA + L-serine -> ? (the reaction with L-serine follows a biphasic kinetic process) [Stojanovski 2014b]; succinyl-CoA + O-methylglycine -> ? [Stojanovski 2014b]; the wild-type enzyme catalyzes the conversion of 5-aminolevulinate into the quinonoid intermediate at a rate 6.3fold slower than the formation of the same quinonoid intermediate from glycine and succinyl-CoA. The mutant N150F enzyme catalyzes the forward reaction at a 1.2fold faster rate than that of the reverse reaction, and the N150H variant reverses the rate values with a 1.7fold faster rate for the reverse reaction than that for the forward reaction. Steric constraints imposed by the active site of wild-type enzyme ALAS contribute toward the amino acid substrate specificity [Stojanovski 2015b]
Substrates and products in Mus musculus: no activity with L-alanine, L-serine or L-threonine [Stojanovski 2019]
Cofactors in Mus musculus: pyridoxal 5'-phosphate [Ferreira 1993, Hofer 2003, Lake-Bullock 1993, Gong 1996, Tan 1996, Hunter 1999, Turbeville 2011, Stojanovski 2016b, Na 2018a, Na 2018b, Stojanovski 2019]; pyridoxal 5'-phosphate (required) [Ferreira 1995a, Ferreira 1995b, Dailey 1997, Tan 1998a, Gong 1998, Tan 1998b, Zhang 2002]; pyridoxal 5'-phosphate (content in ALAS-E wild-type and Lys313 mutants) [Ferreira 1995a]; pyridoxal 5'-phosphate (noncovalently bound) [Dailey 1997]; N-methyl-pyridoxal 5'-phosphate (in vitro, mutant D279A) [Gong 1998]; pyridoxal 5'-phosphate (dependent on) [Stojanovski 2014a, Stojanovski 2015a, Stojanovski 2014b, Stojanovski 2015b, Stojanovski 2016a]
Metals and ions in Mus musculus: Iron (regulation of erythroid-specific isoform ALAS-2 via 5'-iron responsive element, i.e. IRE) [Dailey 1997]
Activators (+) in Mus musculus: iron depletion does not increase isoform II promotor activity [Hofer 2003]; O2 (1%, 3fold increase in expression level, promotor activation in transiently transfected HeLa cells, hypoxia-inducible erythroid-isoform) [Hofer 2003]; Butyric acid (induction of enzyme expression, erythroleukemia cells) [Lake-Bullock 1993]; Dimethylsulfoxide (induction of enzyme expression, erythroleukemia cells) [Lake-Bullock 1993]; hexamethylene diacetamide (induction of enzyme expression, erythroleukemia cells) [Lake-Bullock 1993]
Inhibitors (-) in Mus musculus: hemin (inhibition of the import of the enzyme into the mitochondrial matrix) [Ferreira 1995b]; protoheme (feed-back inhibition, non-specific isoform ALAS-1) [Dailey 1997]; heme (feedback inhibition of mitochondrial import) [Fratz 2014]
KM in Mus musculus: 0.055 mM for succinyl-CoA (recombinant protein) [Ferreira 1993]; 51 mM for glycine (recombinant protein) [Ferreira 1993]; 0.00064 mM for succinyl-CoA (recombinant mutant G144A) [Gong 1996]; 0.0012 mM for succinyl-CoA (recombinant erythroid isoform and mutant G144S) [Gong 1996]; 0.0019 mM for succinyl-CoA (recombinant mutant G144T) [Gong 1996]; 0.002 mM for succinyl-CoA (recombinant mutant G142C) [Gong 1996]; 6.2 mM for glycine (recombinant mutant G144T) [Gong 1996]; 9.3 mM for glycine (recombinant mutant G144A) [Gong 1996]; 11.9 mM for glycine (recombinant mutant G144S) [Gong 1996]; 12.5 mM for glycine (recombinant erythroid isoform) [Gong 1996]; 52.2 mM for glycine (recombinant mutant G142C) [Gong 1996]; 1.52 mM for succinyl-CoA (recombinant mutant dimer K149A/K313A) [Tan 1996]; 1.82 mM for succinyl-CoA [Tan 1996]; 6.95 mM for glycine (recombinant mutant dimer K149A/K313A) [Tan 1996]; 8.39 mM for glycine [Tan 1996]; 0.055 mM for succinyl-CoA [Dailey 1997]; 51 mM for glycine [Dailey 1997]; 0.0016 mM for succinyl-CoA (recombinant mutant Y121H) [Tan 1998a]; 0.002 mM for succinyl-CoA (recombinant erythroid isoform wild-type) [Tan 1998a, Gong 1998, Tan 1998b]; 0.014 mM for succinyl-CoA (recombinant mutant Y121F) [Tan 1998a]; 11.7 mM for glycine (recombinant erythroid isoform) [Tan 1998a, Tan 1998b]; 52.2 mM for glycine (recombinant mutant Y121H) [Tan 1998a]; 400 mM for glycine (recombinant mutant Y121F) [Tan 1998a]; 0.035 mM for succinyl-CoA (recombinant erythroid isoform mutant D279E) [Gong 1998]; 23 mM for glycine (recombinant erythroid isoform wild-type) [Gong 1998]; 140 mM for glycine (recombinant erythroid isoform mutant D279E) [Gong 1998]; 0.0022 mM for succinyl-CoA (recombinant erythroid isoform mutant R433K) [Tan 1998b]; 0.0032 mM for succinyl-CoA (recombinant erythroid isoform mutant R433L) [Tan 1998b]; 0.027 mM for succinyl-CoA (recombinant erythroid isoform mutant R439K) [Tan 1998b]; 14.4 mM for glycine (recombinant erythroid isoform mutant R433K) [Tan 1998b]; 18.4 mM for glycine (recombinant erythroid isoform mutant R433L) [Tan 1998b]; 103 mM for glycine (recombinant erythroid isoform mutant R439K) [Tan 1998b]; 0.45 mM for succinyl-CoA (pH 7.5, 30°C, mutant 2XALAS) [Zhang 2005]; 0.63 mM for succinyl-CoA (pH 7.5, 20°C, mutant 2XALAS) [Zhang 2005]; 2-3 mM for glycine (pH 7.5, 30°C, wild-type) [Zhang 2005]; 2.3 mM for succinyl-CoA (pH 7.5, 30°C, wild-type) [Zhang 2005]; 11 mM for succinyl-CoA (pH 7.5, 20°C, wild-type) [Zhang 2005]; 11.7 mM for glycine (pH 7.5, 20°C, mutant 2XALAS) [Zhang 2005]
KM in Mus musculus: 14 mM for glycine (pH 7.5, 20°C, wild-type) [Zhang 2005]; 16.7 mM for glycine (pH 7.5, 30°C, mutant 2XALAS) [Zhang 2005]; 0.0012 mM for succinyl-CoA (mutant S254T, 30°C, pH 7.5) [Lendrihas 2010a]; 0.0013 mM for succinyl-CoA (wild-type, 30°C, pH 7.5) [Lendrihas 2010a]; 0.032 mM for succinyl-CoA (mutant S254A, 30°C, pH 7.5) [Lendrihas 2010a]; 18 mM for glycine (mutant S254A, 30°C, pH 7.5) [Lendrihas 2010a]; 25 mM for glycine (wild-type, 30°C, pH 7.5) [Lendrihas 2010a]; 27 mM for glycine (mutant S254T, 30°C, pH 7.5) [Lendrihas 2010a]; 0.00054 mM for butanoyl-CoA (mutant R85L/T430V, pH 7.5, 30°C) [Lendrihas 2009]; 0.0018 mM for octanoyl-CoA (mutant R85L, pH 7.5, 30°C) [Lendrihas 2009]; 0.0027 mM for butanoyl-CoA (mutant R85K, pH 7.5, 30°C) [Lendrihas 2009]; 0.0029 mM for succinyl-CoA (wild-type, pH 7.5, 30°C) [Lendrihas 2009]; 0.0034 mM for octanoyl-CoA (wild-type, pH 7.5, 30°C) [Lendrihas 2009]; 0.0055 mM for 2-hydroxybutanoyl-CoA (mutant R85K, pH 7.5, 30°C) [Lendrihas 2009]; 0.0061 mM for butanoyl-CoA (wild-type, pH 7.5, 30°C) [Lendrihas 2009]; 0.0061 mM for 2-hydroxybutanoyl-CoA (mutant R85L, pH 7.5, 30°C) [Lendrihas 2009]; 0.0075 mM for glutaryl-CoA (mutant R85K, pH 7.5, 30°C) [Lendrihas 2009]; 0.0093 mM for butanoyl-CoA (mutant R85L, pH 7.5, 30°C) [Lendrihas 2009]; 0.0098 mM for 2-hydroxybutanoyl-CoA (wild-type, pH 7.5, 30°C) [Lendrihas 2009]; 0.0103 mM for octanoyl-CoA (mutant R85K, pH 7.5, 30°C) [Lendrihas 2009]; 0.0124 mM for succinyl-CoA (mutant R85K, pH 7.5, 30°C) [Lendrihas 2009]; 0.017 mM for glutaryl-CoA (wild-type, pH 7.5, 30°C) [Lendrihas 2009]; 0.0171 mM for glycine (wild-type, cosubstrate octanoyl-CoA, pH 7.5, 30°C) [Lendrihas 2009]; 0.0172 mM for glycine (mutant R85K, cosubstrate butanoyl-CoA, pH 7.5, 30°C) [Lendrihas 2009]; 0.0172 mM for octanoyl-CoA (mutant R85L/T430V, pH 7.5, 30°C) [Lendrihas 2009]; 0.0182 mM for glycine (mutant R85K, cosubstrate 2-hydroxybutanoyl-CoA, pH 7.5, 30°C) [Lendrihas 2009]; 0.02 mM for glycine (mutant R85K, cosubstrate succinyl-CoA, pH 7.5, 30°C) [Lendrihas 2009]; 0.0203 mM for succinyl-CoA (mutant R85L, pH 7.5, 30°C) [Lendrihas 2009]; 0.0212 mM for glycine (mutant R85K, cosubstrate glutaryl-CoA, pH 7.5, 30°C) [Lendrihas 2009]; 0.0221 mM for glycine (wild-type, cosubstrate 2-hydroxybutanoyl-CoA, pH 7.5, 30°C) [Lendrihas 2009]; 0.0242 mM for glycine (wild-type, cosubstrate succinyl-CoA, pH 7.5, 30°C) [Lendrihas 2009]; 0.0252 mM for glycine (mutant R85K, cosubstrate octanoyl-CoA, pH 7.5, 30°C) [Lendrihas 2009]
KM in Mus musculus: 0.0284 mM for glycine (wild-type, cosubstrate glutaryl-CoA, pH 7.5, 30°C) [Lendrihas 2009]; 0.0293 mM for glycine (wild-type, cosubstrate butanoyl-CoA, pH 7.5, 30°C) [Lendrihas 2009]; 0.0301 mM for glutaryl-CoA (mutant R85L, pH 7.5, 30°C) [Lendrihas 2009]; 0.0552 mM for glycine (mutant R85L, cosubstrate octanoyl-CoA, pH 7.5, 30°C) [Lendrihas 2009]; 0.0591 mM for glycine (mutant R85L, cosubstrate 2-hydroxybutanoyl-CoA, pH 7.5, 30°C) [Lendrihas 2009]; 0.0631 mM for glycine (mutant R85L, cosubstrate succinyl-CoA, pH 7.5, 30°C) [Lendrihas 2009]; 0.0703 mM for glycine (mutant R85L, cosubstrate butanoyl-CoA, pH 7.5, 30°C) [Lendrihas 2009]; 0.0706 mM for glycine (mutant R85L, cosubstrate glutaryl-CoA, pH 7.5, 30°C) [Lendrihas 2009]; 0.0742 mM for glycine (mutant cosubstrate octanoyl-CoA, R85L/T430V, pH 7.5, 30°C) [Lendrihas 2009]; 0.0742 mM for 2-hydroxybutanoyl-CoA (mutant R85L/T430V, pH 7.5, 30°C) [Lendrihas 2009]; 0.0882 mM for glycine (mutant cosubstrate butanoyl-CoA, R85L/T430V, pH 7.5, 30°C) [Lendrihas 2009]; 0.0922 mM for glycine (mutant cosubstrate 2-hydroxybutanoyl-CoA, R85L/T430V, pH 7.5, 30°C) [Lendrihas 2009]; 0.096 mM for succinyl-CoA (mutant R85L/T430V, pH 7.5, 30°C) [Lendrihas 2009]; 0.0984 mM for glycine (mutant cosubstrate succinyl-CoA, R85L/T430V, pH 7.5, 30°C) [Lendrihas 2009]; 0.00032 mM for glycine (pH 7.5, 30°C, ALAS(K313A mutant)/ALAS) [Turbeville 2011]; 0.00045 mM for glycine (pH 7.5, 30°C, ALAS/ALAS) [Turbeville 2011]; 0.0018 mM for glycine (pH 7.5, 30°C, ALAS/ALAS (K313A mutant)) [Turbeville 2011]; 0.002 mM for glycine (pH 7.5, 30°C, ALAS) [Turbeville 2011]; 2-3 mM for glycine (pH 7.5, 30°C, ALAS) [Turbeville 2011]; 11.8 mM for glycine (pH 7.5, 30°C, ALAS/ALAS (K313A mutant)) [Turbeville 2011]; 14.8 mM for glycine (pH 7.5, 30°C, ALAS(K313A mutant)/ALAS) [Turbeville 2011]; 16.7 mM for glycine (pH 7.5, 30°C, ALAS/ALAS) [Turbeville 2011]; Michaelis-Menten steady-state kinetics, overview [Stojanovski 2014a]; kinetics analysis of wild-type and mutant enzymes, single and multiple turnover and stopped flow measurements, substrate protection study, overview [Stojanovski 2015a]; 0.001 mM for succinyl-CoA (pH 7.5, 37°C, wild-type enzyme) [Stojanovski 2015a]; 0.023 mM for succinyl-CoA (pH 7.5, 37°C, mutant K221V) [Stojanovski 2015a]; 8 mM for glycine (pH 7.5, 37°C, wild-type enzyme) [Stojanovski 2015a]; 50 mM for glycine (pH 7.5, 37°C, mutant K221V) [Stojanovski 2015a]; pre-steady state and steady state kinetics, overview [Stojanovski 2014b]
KM in Mus musculus: pre-steady-state and steady-state kinetics of wild-type and mutant enzymes, stopped-flow measurements, single and mutiple turnover rates, equilibrium dissociation constants, binding isotherms, detailed overview [Stojanovski 2015b]; 0.0011 mM for succinyl-CoA (mutant N150W, pH 7.5, 18°C) [Stojanovski 2015b]; 0.0012 mM for succinyl-CoA (mutant N150H, pH 7.5, 18°C) [Stojanovski 2015b]; 0.0021 mM for succinyl-CoA (mutant N150G, pH 7.5, 18°C) [Stojanovski 2015b]; 0.0022 mM for succinyl-CoA (mutant N150F, pH 7.5, 18°C) [Stojanovski 2015b]; 0.0023 mM for succinyl-CoA (wild-type enzyme, pH 7.5, 18°C) [Stojanovski 2015b]; 0.0038 mM for succinyl-CoA (mutant N150A, pH 7.5, 18°C) [Stojanovski 2015b]; 2-3 mM for glycine (wild-type enzyme, pH 7.5, 18°C) [Stojanovski 2015b]; 11 mM for glycine (mutant N150G, pH 7.5, 18°C) [Stojanovski 2015b]; 12 mM for glycine (mutant N150F, pH 7.5, 18°C) [Stojanovski 2015b]; 16 mM for glycine (mutant N150A, pH 7.5, 18°C) [Stojanovski 2015b]; 16 mM for glycine (mutant N150H, pH 7.5, 18°C) [Stojanovski 2015b]; 39 mM for glycine (mutant N150W, pH 7.5, 18°C) [Stojanovski 2015b]; 1 mM for succinyl-CoA (wild type enzyme, at pH 7.5 and 37°C) [Stojanovski 2016b]; 1.3 mM for succinyl-CoA (mutant enzyme DELTAmALAS2, at pH 7.5 and 37°C) [Stojanovski 2016b]; 8 mM for glycine (wild type enzyme, at pH 7.5 and 37°C) [Stojanovski 2016b]; 11 mM for glycine (mutant enzyme DELTAmALAS2, at pH 7.5 and 37°C) [Stojanovski 2016b]
kcat in Mus musculus: 0.0095 s-1 for succinyl-CoA [Ferreira 1993, Dailey 1997]; 0.0183 s-1 for succinyl-CoA (recombinant erythroid isoform mutant G142C) [Gong 1996]; 0.0633 s-1 for succinyl-CoA (recombinant erythroid isoform mutant G144T) [Gong 1996]; 0.12 s-1 for succinyl-CoA (recombinant erythroid isoform mutant G144S) [Gong 1996]; 0.132 s-1 for succinyl-CoA (recombinant erythroid isoform mutant G144A) [Gong 1996]; 0.308 s-1 for succinyl-CoA (recombinant erythroid isoform) [Gong 1996]; 0.0355 s-1 for succinyl-CoA (recombinant erythroid isoform mutant Y121H) [Tan 1998a]; 0.235 s-1 for succinyl-CoA (recombinant erythroid isoform mutant Y121F) [Tan 1998a]; 0.658 s-1 for succinyl-CoA (recombinant erythroid isoform) [Tan 1998a, Tan 1998b]; 0.0967 s-1 for succinyl-CoA (recombinant erythroid isoform mutant D279E) [Gong 1998]; 0.167 s-1 for succinyl-CoA (recombinant erythroid isoform) [Gong 1998]; 0.508 s-1 for succinyl-CoA (recombinant erythroid mutant R439K) [Tan 1998b]; 0.842 s-1 for succinyl-CoA (recombinant erythroid mutant R433L) [Tan 1998b]; 1.35 s-1 for succinyl-CoA (recombinant erythroid mutant R433K) [Tan 1998b]; 0.016 s-1 for glycine (pH 7.5, 20°C, wild-type) [Zhang 2005]; 0.11 s-1 for glycine (pH 7.5, 20°C, mutant 2XALAS) [Zhang 2005]; 0.167 s-1 for glycine (pH 7.5, 30°C, wild-type) [Zhang 2005]; 0.92 s-1 for glycine (pH 7.5, 30°C, mutant 2XALAS) [Zhang 2005]; 0.05 s-1 for glycine (mutant S254T, 30°C, pH 7.5) [Lendrihas 2010a]; 0.14 s-1 for glycine (wild-type, 30°C, pH 7.5) [Lendrihas 2010a]; 0.27 s-1 for glycine (mutant S254A, 30°C, pH 7.5) [Lendrihas 2010a]; 0.00002 s-1 for octanoyl-CoA (mutant R85L/T430V, pH 7.5, 30°C) [Lendrihas 2009]; 0.001 s-1 for butanoyl-CoA (mutant R85L/T430V, pH 7.5, 30°C) [Lendrihas 2009]; 0.002 s-1 for succinyl-CoA (mutant R85L/T430V, pH 7.5, 30°C) [Lendrihas 2009]; 0.01 s-1 for 2-hydroxybutanoyl-CoA (mutant R85L, pH 7.5, 30°C) [Lendrihas 2009]; 0.016 s-1 for succinyl-CoA (mutant R85L, pH 7.5, 30°C) [Lendrihas 2009]; 0.03 s-1 for octanoyl-CoA (mutant R85L, pH 7.5, 30°C) [Lendrihas 2009]; 0.0335 s-1 for butanoyl-CoA (mutant R85L, pH 7.5, 30°C) [Lendrihas 2009]; 0.037 s-1 for glutaryl-CoA (mutant R85L, pH 7.5, 30°C) [Lendrihas 2009]; 0.047 s-1 for 2-hydroxybutanoyl-CoA (mutant R85K, pH 7.5, 30°C) [Lendrihas 2009]; 0.05 s-1 for glutaryl-CoA (mutant R85K, pH 7.5, 30°C) [Lendrihas 2009]; 0.067 s-1 for 2-hydroxybutanoyl-CoA (wild-type, pH 7.5, 30°C) [Lendrihas 2009]; 0.105 s-1 for butanoyl-CoA (wild-type, pH 7.5, 30°C) [Lendrihas 2009]
kcat in Mus musculus: 0.107 s-1 for succinyl-CoA (mutant R85K, pH 7.5, 30°C) [Lendrihas 2009]; 0.117 s-1 for glutaryl-CoA (wild-type, pH 7.5, 30°C) [Lendrihas 2009]; 0.167 s-1 for succinyl-CoA (wild-type, pH 7.5, 30°C) [Lendrihas 2009]; 0.17 s-1 for butanoyl-CoA (mutant R85K, pH 7.5, 30°C) [Lendrihas 2009]; 0.172 s-1 for octanoyl-CoA (mutant R85K, pH 7.5, 30°C) [Lendrihas 2009]; 0.34 s-1 for octanoyl-CoA (wild-type, pH 7.5, 30°C) [Lendrihas 2009]; 0.07 s-1 for glycine (pH 7.5, 30°C, ALAS/ALAS (K313A mutant)) [Turbeville 2011]; 0.166 s-1 for glycine (pH 7.5, 30°C, ALAS) [Turbeville 2011]; 0.36 s-1 for glycine (pH 7.5, 30°C, ALAS(K313A mutant)/ALAS) [Turbeville 2011]; 0.92 s-1 for glycine (pH 7.5, 30°C, ALAS/ALAS) [Turbeville 2011]; 0.17 s-1 for succinyl-CoA (pH 7.5, 37°C, mutant K221V) [Stojanovski 2015a]; 0.25 s-1 for succinyl-CoA (pH 7.5, 37°C, wild-type enzyme) [Stojanovski 2015a]; 0.04 s-1 for succinyl-CoA (mutant N150H, pH 7.5, 18°C) [Stojanovski 2015b]; 0.06 s-1 for succinyl-CoA (mutant N150F, pH 7.5, 18°C) [Stojanovski 2015b]; 0.09 s-1 for succinyl-CoA (mutant N150W, pH 7.5, 18°C) [Stojanovski 2015b]; 0.13 s-1 for succinyl-CoA (mutant N150A, pH 7.5, 18°C) [Stojanovski 2015b]; 0.15 s-1 for succinyl-CoA (mutant N150G, pH 7.5, 18°C) [Stojanovski 2015b]; 0.16 s-1 for succinyl-CoA (wild-type enzyme, pH 7.5, 18°C) [Stojanovski 2015b]; 0.25 s-1 for glycine (wild type enzyme, at pH 7.5 and 37°C) [Stojanovski 2016b]; 0.32 s-1 for glycine (mutant enzyme DELTAmALAS2, at pH 7.5 and 37°C) [Stojanovski 2016b]
kcat/KM in Mus musculus: 0.0019 mM-1 s-1 for glycine (mutant S254T, 30°C, pH 7.5) [Lendrihas 2010a]; 0.0056 mM-1 s-1 for glycine (wild-type, 30°C, pH 7.5) [Lendrihas 2010a]; 0.0084 mM-1 s-1 for succinyl-CoA (mutant S254A, 30°C, pH 7.5) [Lendrihas 2010a]; 0.015 mM-1 s-1 for glycine (mutant S254A, 30°C, pH 7.5) [Lendrihas 2010a]; 0.042 mM-1 s-1 for succinyl-CoA (mutant S254T, 30°C, pH 7.5) [Lendrihas 2010a]; 0.11 mM-1 s-1 for succinyl-CoA (wild-type, 30°C, pH 7.5) [Lendrihas 2010a]; 0.00002 mM-1 s-1 for glycine (mutant cosubstrate succinyl-CoA, R85L/T430V, pH 7.5, 30°C) [Lendrihas 2009]; 0.00017 mM-1 s-1 for glycine (mutant R85K, cosubstrate glutaryl-CoA, pH 7.5, 30°C) [Lendrihas 2009]; 0.00018 mM-1 s-1 for glycine (mutant R85L, cosubstrate 2-hydroxybutanoyl-CoA, pH 7.5, 30°C) [Lendrihas 2009]; 0.0002 mM-1 s-1 for glycine (mutant R85L, cosubstrate succinyl-CoA, pH 7.5, 30°C) [Lendrihas 2009]; 0.0002 mM-1 s-1 for succinyl-CoA (mutant R85L/T430V, pH 7.5, 30°C) [Lendrihas 2009]; 0.0005 mM-1 s-1 for glycine (mutant R85L, cosubstrate butanoyl-CoA, pH 7.5, 30°C) [Lendrihas 2009]; 0.0005 mM-1 s-1 for glycine (mutant R85L, cosubstrate octanoyl-CoA, pH 7.5, 30°C) [Lendrihas 2009]; 0.0005 mM-1 s-1 for butanoyl-CoA (mutant R85L/T430V, pH 7.5, 30°C) [Lendrihas 2009]; 0.0007 mM-1 s-1 for glutaryl-CoA (mutant R85K, pH 7.5, 30°C) [Lendrihas 2009]; 0.0008 mM-1 s-1 for succinyl-CoA (mutant R85L, pH 7.5, 30°C) [Lendrihas 2009]; 0.0012 mM-1 s-1 for glutaryl-CoA (mutant R85L, pH 7.5, 30°C) [Lendrihas 2009]; 0.0018 mM-1 s-1 for 2-hydroxybutanoyl-CoA (mutant R85L, pH 7.5, 30°C) [Lendrihas 2009]; 0.0023 mM-1 s-1 for glycine (mutant R85K, cosubstrate 2-hydroxybutanoyl-CoA, pH 7.5, 30°C) [Lendrihas 2009]; 0.0028 mM-1 s-1 for glycine (wild-type, cosubstrate 2-hydroxybutanoyl-CoA, pH 7.5, 30°C) [Lendrihas 2009]; 0.0035 mM-1 s-1 for butanoyl-CoA (mutant R85L, pH 7.5, 30°C) [Lendrihas 2009]; 0.0043 mM-1 s-1 for glycine (wild-type, cosubstrate butanoyl-CoA, pH 7.5, 30°C) [Lendrihas 2009]; 0.0048 mM-1 s-1 for glycine (wild-type, cosubstrate glutaryl-CoA, pH 7.5, 30°C) [Lendrihas 2009]; 0.005 mM-1 s-1 for glycine (mutant R85K, cosubstrate succinyl-CoA, pH 7.5, 30°C) [Lendrihas 2009]; 0.0067 mM-1 s-1 for glycine (wild-type, cosubstrate succinyl-CoA, pH 7.5, 30°C) [Lendrihas 2009]; 0.0068 mM-1 s-1 for glutaryl-CoA (wild-type, pH 7.5, 30°C) [Lendrihas 2009]; 0.007 mM-1 s-1 for 2-hydroxybutanoyl-CoA (wild-type, pH 7.5, 30°C) [Lendrihas 2009]; 0.0083 mM-1 s-1 for glycine (mutant R85K, cosubstrate butanoyl-CoA, pH 7.5, 30°C) [Lendrihas 2009]
kcat/KM in Mus musculus: 0.0085 mM-1 s-1 for 2-hydroxybutanoyl-CoA (mutant R85K, pH 7.5, 30°C) [Lendrihas 2009]; 0.0087 mM-1 s-1 for glycine (mutant R85K, cosubstrate octanoyl-CoA, pH 7.5, 30°C) [Lendrihas 2009]; 0.0089 mM-1 s-1 for succinyl-CoA (mutant R85K, pH 7.5, 30°C) [Lendrihas 2009]; 0.02 mM-1 s-1 for glycine (mutant cosubstrate octanoyl-CoA, R85L/T430V, pH 7.5, 30°C) [Lendrihas 2009]; 0.02 mM-1 s-1 for glycine (wild-type, cosubstrate octanoyl-CoA, pH 7.5, 30°C) [Lendrihas 2009]; 0.02 mM-1 s-1 for butanoyl-CoA (wild-type, pH 7.5, 30°C) [Lendrihas 2009]; 0.022 mM-1 s-1 for 2-hydroxybutanoyl-CoA (mutant R85L/T430V, pH 7.5, 30°C) [Lendrihas 2009]; 0.055 mM-1 s-1 for octanoyl-CoA (mutant R85L, pH 7.5, 30°C) [Lendrihas 2009]; 0.062 mM-1 s-1 for butanoyl-CoA (mutant R85K, pH 7.5, 30°C) [Lendrihas 2009]; 0.113 mM-1 s-1 for octanoyl-CoA (wild-type, pH 7.5, 30°C) [Lendrihas 2009]; 0.117 mM-1 s-1 for octanoyl-CoA (mutant R85K, pH 7.5, 30°C) [Lendrihas 2009]; 0.13 mM-1 s-1 for glycine (mutant R85L, cosubstrate glutaryl-CoA, pH 7.5, 30°C) [Lendrihas 2009]; 0.55 mM-1 s-1 for succinyl-CoA (wild-type, pH 7.5, 30°C) [Lendrihas 2009]; 7 mM-1 s-1 for succinyl-CoA (pH 7.5, 37°C, mutant K221V) [Stojanovski 2015a]; 250 mM-1 s-1 for succinyl-CoA (pH 7.5, 37°C, wild-type enzyme) [Stojanovski 2015a]; 0.0023 mM-1 s-1 for glycine (mutant N150W, pH 7.5, 18°C) [Stojanovski 2015b]; 0.0025 mM-1 s-1 for glycine (mutant N150H, pH 7.5, 18°C) [Stojanovski 2015b]; 0.005 mM-1 s-1 for glycine (mutant N150F, pH 7.5, 18°C) [Stojanovski 2015b]; 0.007 mM-1 s-1 for glycine (wild-type enzyme, pH 7.5, 18°C) [Stojanovski 2015b]; 0.0081 mM-1 s-1 for glycine (mutant N150A, pH 7.5, 18°C) [Stojanovski 2015b]; 0.0136 mM-1 s-1 for glycine (mutant N150G, pH 7.5, 18°C) [Stojanovski 2015b]; 27 mM-1 s-1 for succinyl-CoA (mutant N150F, pH 7.5, 18°C) [Stojanovski 2015b]; 33 mM-1 s-1 for succinyl-CoA (mutant N150H, pH 7.5, 18°C) [Stojanovski 2015b]; 34 mM-1 s-1 for succinyl-CoA (mutant N150A, pH 7.5, 18°C) [Stojanovski 2015b]; 70 mM-1 s-1 for succinyl-CoA (wild-type enzyme, pH 7.5, 18°C) [Stojanovski 2015b]; 71 mM-1 s-1 for succinyl-CoA (mutant N150G, pH 7.5, 18°C) [Stojanovski 2015b]; 82 mM-1 s-1 for succinyl-CoA (mutant N150W, pH 7.5, 18°C) [Stojanovski 2015b]; 0.0291 mM-1 s-1 for glycine (mutant enzyme DELTAmALAS2, at pH 7.5 and 37°C) [Stojanovski 2016b]; 0.0312 mM-1 s-1 for glycine (wild type enzyme, at pH 7.5 and 37°C) [Stojanovski 2016b]; 246 mM-1 s-1 for succinyl-CoA (mutant enzyme DELTAmALAS2, at pH 7.5 and 37°C) [Stojanovski 2016b]
kcat/KM in Mus musculus: 250 mM-1 s-1 for succinyl-CoA (wild type enzyme, at pH 7.5 and 37°C) [Stojanovski 2016b]

References:
[Ferreira 1993] Ferreira, G.C.; Dailey, H.A. Expression of mammalian 5-aminolevulinate synthase in Escherichia coli. Overproduction, purification, and characterization (1993), J. Biol. Chem., 268, 584-590.
[Hofer 2003] Hofer, T.; Wenger, R.H.; Kramer, M.F.; Ferreira, G.C.; Gassmann, M. Hypoxic up-regulation of erythroid 5-aminolevulinate synthase (2003), Blood, 101, 348-350.
[Lake-Bullock 1993] Lake-Bullock, H.; Dailey, H.A. Biphasic ordered induction of heme synthesis in differentiating murine erythroleukemia cells: role of erythroid 5-aminolevulinate synthase (1993), Mol. Cell. Biol., 13, 7122-7132.
[Ferreira 1995a] Ferreira, G.C.; Vajapey, U.; Hafez, O.; Hunter, G.A.; Barber, M.J. Aminolevulinate synthase: lysine 313 is not essential for binding the pyridoxal phosphate cofactor but is essential for catalysis (1995), Protein Sci., 4, 1001-1006.
[Ferreira 1995b] Ferreira, G.C.; Gong, J. 5-Aminolevulinate synthase and the first step of heme biosynthesis (1995), J. Bioenerg. Biomembr., 27, 151-159.
[Gong 1996] Gong, J.; Kay, C.J.; Barber, M.J.; Ferreira, G.C. Mutations at a glycine loop in aminolevulinate synthase affect pyridoxal phosphate cofactor binding and catalysis (1996), Biochemistry, 35, 14109-14117.
[Tan 1996] Tan, D.; Ferreira, G.C. Active site of 5-aminolevulinate synthase resides at the subunit interface. Evidence from in vivo heterodimer formation (1996), Biochemistry, 35, 8934-8941.
[Dailey 1997] Dailey, H.A.; Dailey, T.A. Expression and purification of mammalian 5-aminolevulinate synthase (1997), Methods Enzymol., 281, 336-340.
[Tan 1998a] Tan, D.; Barber, M.J.; Ferreira, G.C. The role of tyrosine 121 in cofactor binding of 5-aminolevulinate synthase (1998), Protein Sci., 7, 1208-1213.
[Gong 1998] Gong, J.; Hunter, G.A.; Ferreira, G.C. Aspartate-279 in aminolevulinate synthase affects enzyme catalysis through enhancing the function of the pyridoxal 5'-phosphate cofactor (1998), Biochemistry, 37, 3509-3517.
[Tan 1998b] Tan, D.; Harrison, T.; Hunter, G.A.; Ferreira, G.C. Role of arginine 439 in substrate binding of 5-aminolevulinate synthase (1998), Biochemistry, 37, 1478-1484.
[Hunter 1999] Hunter, G.A.; Ferreira, G.C. Lysine-313 of 5-aminolevulinate synthase acts as a general base during formation of the quinonoid reaction intermediates (1999), Biochemistry, 38, 3711-3718.
[Zhang 2002] Zhang, J.; Ferreira, G.C. Transient state kinetic investigation of 5-aminolevulinate synthase reaction mechanism (2002), J. Biol. Chem., 277, 44660-44669.
[Cheltsov 2003] Cheltsov, A.V.; Guida, W.C.; Ferreira, G.C. Circular permutation of 5-aminolevulinate synthase: effect on folding, conformational stability, and structure (2003), J. Biol. Chem., 278, 27945-27955.
[Zhang 2005] Zhang, J.; Cheltsov, A.V.; Ferreira, G.C. Conversion of 5-aminolevulinate synthase into a more active enzyme by linking the two subunits: spectroscopic and kinetic properties (2005), Protein Sci., 14, 1190-1200.
[Rodriguez 2005] Rodriguez, J.A.; Martinez, M.D.; Gerez, E.; Batlle, A.; Buzaleh, A.M. Heme oxygenase, aminolevulinate synthetase and the antioxidant system in the brain of mice treated with porphyrinogenic drugs (2005), Cell. Mol. Biol., 51, 487-494.
[Hunter 2007] Hunter, G.A.; Zhang, J.; Ferreira, G.C. Transient kinetic studies support refinements to the chemical and kinetic mechanisms of aminolevulinate synthase (2007), J. Biol. Chem., 282, 23025-23035.
[Buzaleh 2009] Buzaleh, A.M.; Moran-Jimenez, M.J.; Garcia-Bravo, M.; Sampedro, A.; Batlle, A.M.; Enriquez de Salamanca, R.; Fontanellas, A. Induction of hepatic aminolevulinate acid synthetase activity by isoflurane in a genetic model for erythropoietic protoporphyria (2009), Cell. Mol. Biol., 55, 38-44.
[Okano 2010] Okano, S.; Zhou, L.; Kusaka, T.; Shibata, K.; Shimizu, K.; Gao, X.; Kikuchi, Y.; Togashi, Y.; Hosoya, T.; Takahashi, S.; Nakajima, O.; Yamamoto, M. Indispensable function for embryogenesis, expression and regulation of the nonspecific form of the 5-aminolevulinate synthase gene in mouse (2010), Genes Cells, 15, 77-89.
[Lendrihas 2010a] Lendrihas, T.; Hunter, G.A.; Ferreira, G.C. Serine 254 enhances an induced fit mechanism in murine 5-aminolevulinate synthase (2010), J. Biol. Chem., 285, 3351-3359.
[Lendrihas 2009] Lendrihas, T.; Zhang, J.; Hunter, G.A.; Ferreira, G.C. Arg-85 and Thr-430 in murine 5-aminolevulinate synthase coordinate acyl-CoA-binding and contribute to substrate specificity (2009), Protein Sci., 18, 1847-1859.
[Turbeville 2011] Turbeville, T.D.; Zhang, J.; Adams, W.C.; Hunter, G.A.; Ferreira, G.C. Functional asymmetry for the active sites of linked 5-aminolevulinate synthase and 8-amino-7-oxononanoate synthase (2011), Arch. Biochem. Biophys., 511, 107-117.
[Stojanovski 2014a] Stojanovski, B.M.; Breydo, L.; Hunter, G.A.; Uversky, V.N.; Ferreira, G.C. Catalytically active alkaline molten globular enzyme: effect of pH and temperature on the structural integrity of 5-aminolevulinate synthase (2014), Biochim. Biophys. Acta, 1844, 2145-2154.
[Stojanovski 2015a] Stojanovski, B.M.; Ferreira, G.C. Murine erythroid 5-aminolevulinate synthase: adenosyl-binding site Lys221 modulates substrate binding and catalysis (2015), FEBS open bio, 5, 824-831.
[Stojanovski 2014b] Stojanovski, B.M.; Hunter, G.A.; Jahn, M.; Jahn, D.; Ferreira, G.C. Unstable reaction intermediates and hysteresis during the catalytic cycle of 5-aminolevulinate synthase: implications from using pseudo and alternate substrates and a promiscuous enzyme variant (2014), J. Biol. Chem., 289, 22915-22925.
[Stojanovski 2015b] Stojanovski, B.M.; Ferreira, G.C. Asn-150 of murine erythroid 5-aminolevulinate synthase modulates the catalytic balance between the rates of the reversible reaction (2015), J. Biol. Chem., 290, 30750-30761.
[Fratz 2014] Fratz, E.J.; Hunter, G.A.; Ferreira, G.C. Expression of murine 5-aminolevulinate synthase variants causes protoporphyrin IX accumulation and light-induced mammalian cell death (2014), PLoS ONE, 9, e93078.
[Stojanovski 2016a] Stojanovski, B.M.; Breydo, L.; Uversky, V.N.; Ferreira, G.C. The unfolding pathways of the native and molten globule states of 5-aminolevulinate synthase (2016), Biochem. Biophys. Res. Commun., 480, 321-327 .
[Stojanovski 2016b] Stojanovski, B.M.; Breydo, L.; Uversky, V.N.; Ferreira, G.C. Murine erythroid 5-aminolevulinate synthase Truncation of a disordered N-terminal extension is not detrimental for catalysis (2016), Biochim. Biophys. Acta, 1864, 441-452 .
[Na 2018a] Na, I.; Catena, D.; Kong, M.J.; Ferreira, G.C.; Uversky, V.N. Anti-correlation between the dynamics of the active site loop and C-terminal tail in relation to the homodimer asymmetry of the mouse erythroid 5-aminolevulinate synthase (2018), Int. J. Mol. Sci., 19, 1899 .
[Na 2018b] Na, I.; DeForte, S.; Stojanovski, B.M.; Ferreira, G.C.; Uversky, V.N. Molecular dynamics analysis of the structural and dynamic properties of the functionally enhanced hepta-variant of mouse 5-aminolevulinate synthase (2018), J. Biomol. Struct. Dyn., 36, 152-165 .
[Stojanovski 2019] Stojanovski, B.M.; Hunter, G.A.; Na, I.; Uversky, V.N.; Jiang, R.H.Y.; Ferreira, G.C. 5-Aminolevulinate synthase catalysis The catcher in heme biosynthesis (2019), Mol. Genet. Metab., 128, 178-189 .